SynGO synapse annotation of Rpl12
Organism: Mus musculus
Type: Gene Ontology causal activity model
Rationale: Suppl. Table S1 row 3368. Experimental description: "In-depth protein profiling of the postsynaptic density from mouse hippocampus using data-independent acquisition proteomics."

Annotated activities:
1. activity of Rpl12 [PMID 25211037]
   occurs in: synapse (part of hippocampal formation) [PMID 25211037]

Gene products: Rpl12